# Olfactory Transduction OR2W1 (SMP0713865)

Organism: Homo sapiens
Category: Metabolite Pathway / Physiological

## Summary
Olfactory transduction in humans is the process by which odor molecules are detected and converted into electrical signals in the brain. It begins when volatile chemical compounds enter the nasal cavity and dissolve in the mucus covering the olfactory epithelium. These molecules bind to specific olfactory receptor proteins located on the cilia of olfactory sensory neurons. Binding activates a G-protein–coupled receptor pathway, stimulating the enzyme adenylate cyclase to increase cyclic AMP (cAMP) levels. This rise in cAMP opens cyclic nucleotide–gated ion channels, allowing sodium (Na⁺) and calcium (Ca²⁺) ions to flow into the cell, causing depolarization. Calcium influx further opens chloride (Cl⁻) channels, amplifying the depolarization. If the depolarization reaches threshold, an action potential is generated and transmitted along the olfactory nerve to the olfactory bulb in the brain, where signals are processed and relayed to higher brain regions for odor perception and identification.

## Genes in the diagram
GNAL, ADCY3, CNGB1, CLCA1, OR2W1, GNB1, GNG2

## Compounds and other labels in the diagram
Calcium; Chloride ion; Cyclohexanone; Guanosine diphosphate adenosine; Guanosine triphosphate; Sodium; Triphosphate

## References
PMID 27108799, PMID 3095147, PMID 16710414, PMID 10833460, PMID 17974005, PMID 15489334, PMID 23222958